Potassium voltage-gated channel subfamily E member (gene KCNE2, UniProt Q2NKS7, BMDBP02672)

Organism: Bos taurus
Type: enzyme
General function: Involved in potassium ion binding

Pathways:
Muscle/Heart Contraction (SMP0119378)

Associated metabolites:
Potassium